TSC22D3: innate immunity interactions
Curated in InnateDB. Organism: Homo sapiens.

- MED1 interacts with TSC22D3 (physical association; TSC22D3 dna). chromatin immunoprecipitation assays, epithelial cell, osteosarcoma cell line, PMID 16239257
- MED14 interacts with TSC22D3 (physical association; TSC22D3 dna). chromatin immunoprecipitation assays, epithelial cell, osteosarcoma cell line, PMID 16239257
- NR3C1 interacts with TSC22D3 (physical association; TSC22D3 dna). chromatin immunoprecipitation assays, epithelial cell, osteosarcoma cell line, PMID 16239257
- NR3C2 interacts with TSC22D3 (physical association; TSC22D3 dna). chromatin immunoprecipitation assay, epithelial cell, embryonic kidney cell line, PMID 25707758
- TSC22D3 physically interacts with RAF1 (physical interaction). anti tag coimmunoprecipitation, fibroblast, kidney, PMID 12391160; pull down, PMID 12391160
- TSC22D3 physically interacts with Raf1 (physical interaction). gst pull down, PMID 12391160